Complex: Lymphotoxin-alpha-TNFRSF1B receptor complex
Organism: Homo sapiens
Complex Portal accession: CPX-9221
Also called: TNFSF1-TNFRSF1A complex; TNFB-TNFR2 complex; TNFB-TNFBR complex
Assembly: Heterohexamer

Receptor complex whose primary role is in lymphoid organ development, organization and the maintenance of lymphoid microenvironments to promote host defense, and inflammation. LTA mediates its effects through one of three receptors: TNFRSF1A (CPX-8945), TNFRSF1B (this complex) or TNFRSF14 (CPX-9222). TNFRSF1B lacks the death domain and is a prototypical TNFRSF receptor with a TRAF2 (Q12933) binding site at its C-terminal. Signalling can lead to apoptosis but preferentially results in cell proliferation and survival via NF-KB-NIK activation. LTA is produced by activated innate and adaptive immune cells and its effects are mediated through TNFRSF1B which is expressed on almost most cells, including tumour cell types.

Properties: LTA is a 25kDa 171 amino acid glycoprotein that forms a compact soluble homotrimer of protomers possessing a conserved beta-strand jellyroll fold. Each protomer is formed by an inner and outer beta-sheet consisting of strands A'AHCF and B'BGDE, respectively. LTA binds to four cysteine-rich domains in the extracellular domain of its receptor with high affinity. It is thought to have a much less prominent role in driving TNFRSF1B signalling than TNF (P01375) itself.

Gene Ontology: activation of NF-kappaB-inducing kinase activity (GO:0007250); tumor necrosis factor receptor activity (GO:0005031); plasma membrane (GO:0005886); tumor necrosis factor receptor superfamily complex (GO:0002947)

Components:
LTA (Lymphotoxin-alpha, UniProt P01374), 3 copies
TNFRSF1B (Tumor necrosis factor receptor superfamily member 1B, UniProt P20333), 3 copies

Disease: Systemic lupus erythematosus [MONDO:0007915]: An autoimmune multi-organ disease typically associated with vasculopathy and autoantibody production. Most patients have antinuclear antibodies (ANA). The presence of anti-dsDNA or anti-Smith antibodies are highly-specific.; Polycystic ovary syndrome [EFO:0000660]: A complex disorder characterized by infertility, HIRSUTISM; OBESITY; and various menstrual disturbances such as OLIGOMENORRHEA; AMENORRHEA; ANOVULATION. Polycystic ovary syndrome is usually associated with bilateral enlarged ovaries studded with atretic follicles, not with cysts. The term, polycystic ovary, is misleading. A disorder that manifests as multiple cysts on the ovaries. It results in hormonal imbalances and leads to irregular and abnormal menstrual periods, excess growth of hair, acne eruptions and obesity.; Hyperandrogenism [EFO:0009006]: Excessive secretion of androgens from the adrenal glands or gonads. Clinical manifestations may include virilization.
Evidence: biological system reconstruction evidence based on inference from background scientific knowledge used in manual assertion (ECO:0005547)
References: PMID 18613837, PMID 23524463, PMID 21081755, PMID 33917839, PMID 34445397